RPS4XP1 (Homo sapiens): relations recorded in Comparative Toxicogenomics Database

RPS4XP1 is affected by aristolochic acid A [PMID 33212167].